MNXR126144: uracil:acceptor oxidoreductase

Reaction: AH2 (MNXM1102421) + barbiturate (MNXM1105971) = Uracil (MNXM1368457) + A (MNXM35) + H2O (WATER)
Not balanced or not checked.
EC numbers: 1.17.99.4 (uracil/thymine dehydrogenase)

The same reaction in each source database:
- ModelSEED rxn05911 (uracil:acceptor oxidoreductase; R00976): H2O + Uracil + A = Malonylurea + AH2
